Automatic matches of the figure's words to Homo sapiens gene names (unchecked): AREG, EGFR, APC, IL17A, IL4

Caption: HDM and IL-17A activate p38 MAPK signaling in airway epithelial cells (AEC) to induce TNFα converting enzyme (TACE) or another member of the a disintegrin and metalloproteinases (ADAM) family to cleave EGFR ligands such as amphiregulin (AREG), on adjacent cells or on its own cell surface, that activate EGFR signaling, which drives the production of GM-CSF. GM-CSF contributes to allergic airway disease via the activation and priming of macrophages (Mϕ) to produce innate immune mediators and possibly through direct effects on the airway. Antigen presenting cells (APC) can process and present HDM antigens to activated T cells (Th1, Th2, Th17) that then release adaptive immune mediators and cytokines that contribute to the pathogenesis of allergic airway disease.
Paper: Epidermal growth factor receptor signaling regulates granulocyte-macrophage colony-stimulating factor production by airway epithelial cells and established allergic airway disease. Thomas H. Acciani, et al. Clin Exp Allergy. ;46(2):317-328. PMC4732899, F6
Pathway figure: Epidermal growth factor receptor signaling regulates granulocyte-macrophage colony-stimulating factor production by airway epithelial cells and established allergic airway disease
